High-Temperature Stress Effect on the Red Cusk-Eel (Geypterus chilensis) Liver: Transcriptional Modulation and Oxidative Stress Damage
High-Temperature Stress Effect on the Red Cusk-Eel (Geypterus chilensis) Liver: Transcriptional Modulation and Oxidative Stress Damage. Phillip Dettleff, et al. Biology (Basel). 2022 Jul;11(7):990. PMC9312335, F4

Illustration of transcriptional changes in liver of G. chilensis in response to high-temperature stress using modified KEGG pathway map of protein processing in the endoplasmic reticulum. The red rectangles indicate down-regulated transcripts, while green rectangles indicates up-regulated transcripts between the control and high-temperature groups.

Text mining of the figure suggests these Homo sapiens genes: ELF2, ATF4, ATF6, HLA-DRB1, BCL2, CASP12, SEC13, EXO1, 100187907, SVIP
